A lipid-related gene of Arabidopsis thaliana (LIPID MAPS Proteome Database).

GO function: ATP binding (IEA); inositol-1,3,4-trisphosphate 5-kinase activity (IEA); inositol-1,3,4-trisphosphate 6-kinase activity (IEA); inositol tetrakisphosphate 1-kinase activity (IEA); magnesium ion binding (IEA)
GO process: inositol trisphosphate metabolic process (IEA)
GO component: intracellular (IEA)
Domains: ATP-grasp fold; Inositol-tetrakisphosphate 1-kinase

This is AT4G08170, inositol-tetrakisphosphate 1-kinase 2 (Arabidopsis thaliana).